Ubiquitin-like modifier-activating enzyme 6 (gene UBA6, UniProt A0AVT1, HMDBP09292, locus 4q13.2); also called E1-L2, MOP-4, Monocyte protein 4, Ubiquitin-activating enzyme 6, Ubiquitin-activating enzyme E1-like protein 2

Organism: Homo sapiens
Type: enzyme
EC: 6.2.1.45
General function: Involved in catalytic activity
Specific function: Activates ubiquitin by first adenylating its C-terminal glycine residue with ATP, and thereafter linking this residue to the side chain of a cysteine residue in E1, yielding an ubiquitin- E1 thioester and free AMP. Specific for ubiquitin, does not activate ubiquitin-like peptides. Differs from UBE1 in its specificity for substrate E2 charging. Does not charge cell cycle E2s, such as CDC34. Essential for embryonic development. Required for UBD/FAT10 conjugation. Isoform 2 may play a key role in ubiquitin system and may influence spermatogenesis and male fertility
Domains: ThiF (PF00899), UBA_e1_C (PF09358), UBA_e1_thiolCys (PF10585), UBACT (PF02134)

Associated metabolites
Adenosine monophosphate; Pyrophosphate; Adenosine triphosphate; Phosphate

Gene Ontology
Function: small protein activating enzyme activity; purine nucleoside binding; binding; catalytic activity; nucleoside binding; adenyl nucleotide binding; adenyl ribonucleotide binding; atp binding
Process: macromolecule modification; protein modification process; macromolecule metabolic process; metabolic process

References
PMID 14702039, PMID 15815621, PMID 15489334, PMID 19608861, PMID 19413330, PMID 17974005, PMID 15202508, PMID 17597759, PMID 17889673